5-amino-1-(5-phosphonato-D-ribosyl)imidazolium-4-carboxylate(2-)
Type: small molecule
Organism: Homo sapiens
Identifier: CHEBI:77657

Curated causal relations that act on it:
- PAICS (Bifunctional phosphoribosylaminoimidazole carboxylase/phosphoribosylaminoimidazole succinocarboxamide synthetase) up-regulates the quantity of 5-amino-1-(5-phosphonato-D-ribosyl)imidazolium-4-carboxylate(2-) (small molecule) by chemical modification.
  Evidence (PMID 33179964; Homo sapiens): The next two reactions (steps 6 and 7) involve carb oxylation of AIR to 4-carboxy-5-aminoimidazole ribonu cleotide (CAIR) and ligation of the carboxy group of CAIR with an amide group derived from Asp in an ATP dependent reaction forming 4-(N-succinylcarboxamide)- 5-aminoimidazole ribonucleotide (SAICAR). These reac tions are catalyzed by the bifunctional enzyme phosphoribosylaminoimidazole carboxylase/phosphori bosylaminoimidazole succinocarboxamide synthetase (PAICS).
- 5-amino-1-(5-phosphonato-beta-D-ribosyl)imidazol-3-ium (small molecule) up-regulates the quantity of 5-amino-1-(5-phosphonato-D-ribosyl)imidazolium-4-carboxylate(2-) (small molecule) as its precursor.
  Evidence (PMID 33179964; Homo sapiens): The next two reactions (steps 6 and 7) involve carb oxylation of AIR to 4-carboxy-5-aminoimidazole ribonu cleotide (CAIR) and ligation of the carboxy group of CAIR with an amide group derived from Asp in an ATP dependent reaction forming 4-(N-succinylcarboxamide)- 5-aminoimidazole ribonucleotide (SAICAR). These reac tions are catalyzed by the bifunctional enzyme phosphoribosylaminoimidazole carboxylase/phosphori bosylaminoimidazole succinocarboxamide synthetase (PAICS).
- PAICS (Bifunctional phosphoribosylaminoimidazole carboxylase/phosphoribosylaminoimidazole succinocarboxamide synthetase) down-regulates the quantity of 5-amino-1-(5-phosphonato-D-ribosyl)imidazolium-4-carboxylate(2-) (small molecule) by chemical modification.
  Evidence (PMID 33179964; Homo sapiens): The next two reactions (steps 6 and 7) involve carb oxylation of AIR to 4-carboxy-5-aminoimidazole ribonu cleotide (CAIR) and ligation of the carboxy group of CAIR with an amide group derived from Asp in an ATP dependent reaction forming 4-(N-succinylcarboxamide)- 5-aminoimidazole ribonucleotide (SAICAR). These reac tions are catalyzed by the bifunctional enzyme phosphoribosylaminoimidazole carboxylase/phosphori bosylaminoimidazole succinocarboxamide synthetase (PAICS).